diploterol biosynthesis (MetaCyc pathway; reactions matched in BKMS-react)

- squalene-hopene cyclase (EC 5.4.99.17): squalene = hop-22(29)-ene
   note: natural substrates
   ids: KEGG R07322; MetaCyc 5.4.99.17-RXN; SABIO-RK 6685; BRENDA BR40504,BS380305
- squalene-hopanol cyclase (EC 4.2.1.129); squalene-hopene cyclase (EC 5.4.99.17): squalene + H2O = hopan-22-ol
   note: natural substrates
   ids: KEGG R07323; MetaCyc RXN-4961; SABIO-RK 6686; BRENDA BR40505
Gene names in square brackets are Swiss-Prot proteins with that EC number.